# p,p'-Methoxychlor olefin
KEGG compound C14250
Also called: 1,1-Dichloro-2,2-bis(p-methoxyphenyl)ethylene; 1,1-Bis(p-methoxyphenyl)-2,2-dichloroethylene

[Properties]
* Formula: C16H14Cl2O2
* Exact mass: 308.0371
* Mol weight: 309.1872

[Cross-references]
* CAS: 2132-70-9
* PubChem: 7847060
* ChEBI: 35088
* NIKKAJI: J114.507J
